THRB: innate immunity interactions
Curated in InnateDB. Organism: Homo sapiens.

- MED21 directly interacts with THRB (direct interaction). pull down, PMID 15249124
- SRC directly interacts with THRB (direct interaction). pull down, PMID 15249124